SOD1 (Homo sapiens): relations recorded in Comparative Toxicogenomics Database
This database curates links between chemicals and genes. Its gene-to-gene pairs are inferred by rule, often only because both genes are linked to the same chemical, so the cited papers may not show a direct effect.

SOD1 catalyses a step that follows the step catalysed by AGL [PMID 24700805, 29419416]; AHR [PMID 8738555, 29419416]; AKR1C3 [PMID 19243126, 21910479]; AKR7A2 [PMID 19243126, 21910479]; ALB [PMID 11961005, 19243126]; ALOX5 [PMID 10698703, 19243126]; AOC3 [PMID 16081681, 19243126]; APP [PMID 12192006, 19243126, 24276282]; ATP7A [PMID 19243126, 29058724]; CAT [PMID 7491977, 9825118, 11297530, 11641398, 18930813, 19231354 and 7 more]; CSF2 [PMID 19243126, 37871686]; CYP1A1 [PMID 19243126, 25061110]; CYP1A2 [PMID 19243126, 25061110]; CYP2C9 [PMID 19243126, 25061110]; CYP2D6 [PMID 19243126, 25061110]; CYP2E1 [PMID 19243126, 25061110]; CYP3A4 [PMID 19243126, 25061110]; CYP4A11 [PMID 19243126, 25061110]; DCXR [PMID 19243126, 28595002]; FAM66C [PMID 29419416, 34418280]; FGF21 [PMID 15902306, 29419416]; G3BP1 [PMID 29419416, 35945655]; GPX1 [PMID 8824885, 19243126]; HNF1B [PMID 29419416, 32623698]; HTN3 [PMID 18975018, 19243126].
SOD1 catalyses a step that follows the step catalysed by IAPP [PMID 19243126, 23793354]; IFNG [PMID 19243126, 24518246]; IGF1 [PMID 19243126, 22843358, 29330302, 29419416]; IL13 [PMID 19243126, 24518246]; IL1B [PMID 10802230, 19243126]; INS [PMID 3511099, 7956951, 8725009, 8895337, 9589670, 11162573 and 22 more]; KCND2 [PMID 29419416, 34418280]; LPL [PMID 20628023, 29419416]; MIR23B [PMID 29419416, 34418280]; NQO1 [PMID 9343371, 15044633, 19243126]; NR1I2 [PMID 24204015, 26616219, 29419416]; PKM [PMID 22574221, 29419416]; POR [PMID 19243126, 20561902, 21215309, 25061110, 27558805, 29058724]; PPARG [PMID 29419416, 32623698]; PRDX1 [PMID 19243126]; PRKCD [PMID 19243126, 25523949]; PRNP [PMID 17112476, 19243126]; RETN [PMID 14671216, 29419416]; RNASEL [PMID 24651439, 29419416]; SGK2 [PMID 24204015, 29419416]; SIRT6 [PMID 19243126, 36356655]; SLC2A1 [PMID 21265952, 23615963, 29419416]; SLC45A4 [PMID 19243126, 29058724]; SLC5A1 [PMID 23927891, 29419416]; SNCA [PMID 19243126].
SOD1 catalyses a step that follows the step catalysed by SOD2 [PMID 10464329, 11297530, 12538496, 16162655, 16910777, 18930813 and 5 more]; TNF [PMID 7534305, 7956951, 9374527, 10802230, 12723939, 19243126 and 4 more]; VEGFA [PMID 19243126, 31162603]; YWHAZ [PMID 29419416, 35945655].
SOD1 catalyses a step that precedes the step catalysed by AGT [PMID 12489993, 17666345]; CP [PMID 12572680, 16272461, 20655381]; FXN [PMID 16272461, 17101455]; GPX1 [PMID 807573, 1904126, 2853161, 3457020, 3532102, 5389100 and 12 more]; GPX2 [PMID 807573, 1332049, 1904126, 2853161, 3457020, 3532102 and 14 more]; GSTP1 [PMID 807573, 1904126, 3457020, 3532102, 5389100, 7021796 and 9 more]; GSTZ1 [PMID 1846734, 8824885]; IFNG [PMID 12489993, 28242320, 34352350]; IL1B [PMID 22129737]; INS [PMID 12489993, 20960276, 26364587]; MPO [PMID 1332049, 3889846, 8824885, 9665099, 10600166, 10753880 and 2 more]; NOS3 [PMID 12489993, 20562903]; NQO1 [PMID 16272461, 17178108]; SOD2 [PMID 8824885, 11756504, 12489993, 15364863, 15829915, 15964507 and 11 more]; TNF [PMID 12489993, 32613688].
SOD1 changes the state of AKT1 [PMID 8824885, 22884995, 30296409]; ALB [PMID 8824885, 23246481]; AMY1A [PMID 8824885, 32714076]; APP [PMID 8824885, 15993987, 16272461, 22906069, 25211009]; AS3MT [PMID 8824885, 27721063]; ATM [PMID 8824885, 30296409]; ATP5PF [PMID 15949477, 22129737]; ATP7A [PMID 8824885, 21242307]; ATP7B [PMID 8824885, 21242307]; BCL2 [PMID 17136320, 22129737]; BECN1 [PMID 8824885, 20525898]; BID [PMID 8824885, 12489993, 15126337, 15799720, 16157298, 16647178 and 4 more]; BRD4 [PMID 8824885, 24759736]; CASP3 [PMID 8824885, 9989825, 10222263, 10936186, 12489993, 12672908 and 46 more]; CASP7 [PMID 8824885, 10222263, 12489993, 34077701]; CASP8 [PMID 22425406]; CASP9 [PMID 8824885, 12626342, 15876423, 20878536, 25005833, 25108166 and 3 more]; CAV1 [PMID 8824885, 21705337, 25512378]; CAVIN1 [PMID 8824885, 21705337]; CCL2 [PMID 8824885, 11756504, 12489993, 15364863, 15829915, 16008523 and 7 more]; CCL21 [PMID 8824885, 33491125]; CCL25 [PMID 8824885, 33491125]; CCL26 [PMID 8824885, 33491125]; CCL5 [PMID 8824885, 12489993, 13678430, 21963154]; CD59 [PMID 8824885, 12361925, 17045307].
SOD1 changes the state of CDH1 [PMID 8824885, 18791180]; CDH5 [PMID 8824885, 24211779]; CDKN1A [PMID 8824885, 29486183]; CEBPB [PMID 8824885, 9378980]; CLU [PMID 8824885, 21242307]; CSF2 [PMID 8398164, 19243126]; CTNNB1 [PMID 8824885, 24211779]; CXCL1 [PMID 8824885, 33491125]; CXCL10 [PMID 12489993, 13678430]; CXCL5 [PMID 8824885, 33491125]; CXCL6 [PMID 8824885, 33491125]; CXCL8 [PMID 8398164, 8584542, 8824885, 8969274, 15337792, 16272461 and 8 more]; CYCS [PMID 8824885, 10222263, 10356289, 10358093, 12489993, 20525898]; DKK4 [PMID 8824885, 33491125]; EDN1 [PMID 8824885, 14623829, 20021702]; EGFR [PMID 16908449]; EGLN1 [PMID 16272461, 16649251]; EIF4E [PMID 8824885, 9545260]; EIF4EBP1 [PMID 8824885, 9545260]; FEN1 [PMID 16272461, 20622253]; FGF2 [PMID 8824885, 8849686]; FGFR1 [PMID 8824885, 8849686]; FN1 [PMID 8824885, 15086456]; FTH1 [PMID 16272461, 17070541]; FTL [PMID 12644586, 16272461].
SOD1 changes the state of FTMT [PMID 12644586, 16272461]; FXN [PMID 16272461, 16911956]; GSK3B [PMID 22884995]; GUCY1A1 [PMID 12489993]; GUCY1B1 [PMID 12489993]; HBA1 [PMID 16272461]; HBA2 [PMID 16272461]; HDAC8 [PMID 16272461, 16681389]; HMGB1 [PMID 8824885, 17513788]; HMOX1 [PMID 8824885, 21552291]; HPRT1 [PMID 7508562, 8824885, 12489993, 22303861, 22539617, 28454271]; HSPA1A [PMID 8824885, 17513788]; ICAM1 [PMID 8824885, 28214884]; IDO1 [PMID 12489993, 16834326]; IFNG [PMID 12489993, 13678430, 15799959, 16272461]; IKBKG [PMID 8824885, 30296409]; IL10 [PMID 12489993, 13678430]; IL18 [PMID 8824885, 18951874]; IL1B [PMID 8824885, 29274434]; IL1R1 [PMID 8824885, 16354686]; IL2 [PMID 22129737, 22429591]; IL22 [PMID 8824885, 33491125]; IL5 [PMID 12489993, 13678430]; IL6 [PMID 8584542, 8824885, 9378980, 10022265, 19243126, 19457452 and 6 more]; IL6ST [PMID 8824885, 33491125].
SOD1 changes the state of KCNIP3 [PMID 30503815]; KEAP1 [PMID 8824885, 25742418]; LHB [PMID 8824885, 33491125]; MAP2K7 [PMID 8824885, 28939911]; MAP3K5 [PMID 8824885, 28939911]; MAPK1 [PMID 16908449]; MAPK14 [PMID 14962975]; MAPK3 [PMID 16908449]; MDM2 [PMID 8824885, 21552291]; MIF [PMID 8824885, 33491125]; MMP2 [PMID 8824885, 11929863, 15531749, 17561096, 22129737]; MMP9 [PMID 8824885, 15531749]; MT1A [PMID 10548558, 12489993]; MTOR [PMID 8824885, 30296409]; MYD88 [PMID 8824885, 16354686]; NEIL1 [PMID 16272461, 20622253]; NEIL2 [PMID 16272461, 20622253]; NFE2L2 [PMID 8824885, 24866057, 29486183]; NFKB1 [PMID 8824885, 9378980, 9973483, 10022265, 11961005]; NFKBIA [PMID 8824885, 21347231]; NOS3 [PMID 8824885, 12489993, 19105596]; NOTCH1 [PMID 8824885, 25108166]; PARP1 [PMID 8824885, 10811113, 12489993, 14505808, 15126337, 15228596 and 20 more]; PIK3C3 [PMID 8824885, 20525898]; POLB [PMID 16272461, 20622253].
SOD1 changes the state of PRNP [PMID 19697239, 22129737]; PTK2 [PMID 8824885, 9388267, 9441900, 9706149, 9755104, 10811113 and 69 more]; RELA [PMID 8824885, 9378980, 9973483, 10022265, 11961005, 24759736]; SELE [PMID 8824885, 28214884]; SERPINE1 [PMID 11681624, 11756504, 12489993, 15364863, 15829915, 16008523 and 3 more]; SIRT1 [PMID 8824885, 25512378]; SLC40A1 [PMID 16272461, 20655381]; SP1 [PMID 8824885, 19105596]; SPP1 [PMID 8824885, 33491125]; SREBF2 [PMID 8824885, 18032389]; TF [PMID 2039817, 8782865, 11193083, 15214510, 16272461, 16564538 and 8 more]; TGFB1 [PMID 11756504, 12489993, 15364863, 15829915, 16008523, 19268487 and 3 more]; TK1 [PMID 12489993, 22303861, 28454271]; TNF [PMID 7539275, 8398164, 8824885, 9363475, 11726202, 12489993 and 6 more]; TNFRSF1A [PMID 8824885, 15550384, 33491125]; TNFSF13B [PMID 8824885, 33491125]; TP53 [PMID 8824885, 15242773, 17136320, 21552291, 22129737, 22886373]; TRAF6 [PMID 8824885, 16354686]; VCAM1 [PMID 8824885, 28214884]; VDAC1 [PMID 8824885, 20937774, 28343033]; VDAC2 [PMID 8824885, 29229420]; VEGFA [PMID 8824885, 19910455]; XBP1 [PMID 8824885, 23885834].
SOD1 controls consumption of Glucose [PMID 29419416]; diaziquone [PMID 8824885]; diquat [PMID 8824885, 12489993, 15364863, 15829915, 16008523, 21900685 and 3 more]; ethanol [PMID 22129737]; hydrogen peroxide [PMID 19243126]; mefenamic acid [PMID 33259822]; menadione [PMID 11756504]; nitrites [PMID 19243126]; paraquat [PMID 8824885, 12489993, 15364863, 15829915, 16008523, 21900685 and 3 more].
SOD1 controls expression of CITED2 [PMID 27629361]; DDIT4 [PMID 16008523]; ETS1 [PMID 27629361]; KCNIP3 [PMID 30503815]; MEF2C [PMID 27629361]; MIR142 [PMID 27629361]; MIR144 [PMID 27629361]; MIR27A [PMID 27629361]; MIR448 [PMID 27629361]; NOS2 [PMID 22425406]; PDYN [PMID 30503815]; SLC6A3 [PMID 11731100]; SMAD4 [PMID 27629361]; TP53 [PMID 21548882]; ZEB2 [PMID 27629361].
SOD1 controls production of Peroxides [PMID 15812313]; carbonates [PMID 19243126]; hydrogen peroxide [PMID 1332049, 1904126, 2853161, 3532102, 3889846, 5389100 and 7 more]; nitric oxide [PMID 12489993]; nitrogen dioxide [PMID 19243126]; peroxynitrous acid [PMID 12489993]; reactive oxygen species [PMID 22129737]; superoxide [PMID 11756504, 12489993, 15364863, 15829915, 16008523, 21900685 and 2 more].
SOD1 has its expression controlled by ADM2 [PMID 34434487]; AHR [PMID 25831079]; AP1S1 [PMID 23423674]; APP [PMID 26271894]; CCL5; CCR5; CFTR [PMID 33206642]; CP [PMID 17683925]; CYP3A4 [PMID 26958860]; EGF [PMID 32092105]; FGF2 [PMID 37664457]; IL1A [PMID 8317554]; IL1B [PMID 8317554]; MIR184 [PMID 35690295]; NFE2L2 [PMID 22546375, 23994065, 25946486]; PSMB5 [PMID 32301004]; SNCA; SOD2 [PMID 28495429, 31175926]; THRA; THRB; TNF [PMID 8317554].
SOD1 has its state changed by ABCC1 [PMID 12485947, 12504668, 15498506, 15561710, 15845416, 19053318 and 1 more]; ABCG2 [PMID 16440303, 20332504, 31162603, 37660740]; ADRA1A [PMID 20030735]; ADRA1B [PMID 20030735]; ADRA1D [PMID 20030735]; ADRA2A [PMID 20030735]; ADRA2B [PMID 20030735]; ADRA2C [PMID 20030735]; AGL [PMID 12626432, 24700805]; AGT [PMID 18331727]; AHR [PMID 8738555, 12626432]; AKR1C3 [PMID 15096637, 15620721, 21910479, 31162603]; AKR7A2 [PMID 15096637, 15620721, 21910479, 22001351, 31162603]; AKT1 [PMID 16094411]; ALB [PMID 11961005, 15096637, 15620721, 31162603]; ALOX5 [PMID 10698703, 15096637, 15620721, 31162603]; AOC3 [PMID 15096637, 15620721, 16081681, 31162603]; APP [PMID 12192006, 15096637, 15620721, 24276282, 31162603]; AQP7 [PMID 11972053, 32406909]; AQP9 [PMID 11972053, 19341753, 32406909]; AS3MT [PMID 28537708, 32406909]; ATOX1 [PMID 10889018, 11675877, 12127151, 12237469, 12514262, 15096637 and 5 more]; ATP2B1 [PMID 16452157]; ATP2B4 [PMID 16452157]; ATP7A [PMID 10889018, 11350187, 11675877, 12127151, 12237469, 12514262 and 17 more].
SOD1 has its state changed by ATP7B [PMID 10889018, 11675877, 12127151, 12237469, 12514262, 15096637 and 9 more]; BDKRB1; BDKRB2 [PMID 15363968, 17571167, 18054572]; BGN [PMID 31162603, 35234341]; BIRC2; BIRC3; BMI1 [PMID 21445297, 31162603]; C5 [PMID 19284563, 19346296]; CA1 [PMID 16583143, 17826101, 17888947, 19243126, 19325915, 23720494 and 1 more]; CA2 [PMID 17826101, 19243126]; CA3 [PMID 17826101, 19243126]; CALY [PMID 23612299, 30753204]; CASR [PMID 17041782, 19781536, 21562303]; CAT [PMID 7491977, 9825118, 11297530, 11435997, 11641398, 15096637 and 12 more]; CAV3 [PMID 21294223]; CCL11 [PMID 10984371]; CCL13 [PMID 10984371]; CCL2 [PMID 10984371, 16771778]; CCL5 [PMID 10984371]; CCL7 [PMID 10984371]; CCR10 [PMID 12055238]; CCR4 [PMID 12055238]; CCR8 [PMID 12055238]; CCR9 [PMID 12055238]; CD28 [PMID 14607919].
SOD1 has its state changed by CHRM1 [PMID 12456425]; CHRNA7 [PMID 17498763, 21051662, 21715663, 23612299]; CHRNB2 [PMID 21715663]; CLDN3 [PMID 10889018, 11675877, 12127151, 12237469, 12514262, 15096637 and 5 more]; CLDN4 [PMID 10889018, 11675877, 12127151, 12237469, 12514262, 15096637 and 5 more]; CSF2 [PMID 15096637, 15620721, 31162603, 37871686]; CTSL [PMID 23968587, 32406909]; CXCL10 [PMID 25833952]; CXCL12 [PMID 10984371, 11872090]; CXCL2 [PMID 25833952]; CXCL5 [PMID 25833952]; CXCL8 [PMID 10984371, 11298490, 15748943, 28238931, 31162603]; CXCL9 [PMID 12517959, 25833952]; CXCR1 [PMID 11298490, 12055238]; CXCR2 [PMID 11298490, 25833952]; CXCR3 [PMID 12055238, 12517959, 25833952]; CXCR4 [PMID 12055238]; CXCR5 [PMID 12055238]; CYP1A1 [PMID 15096637, 15620721, 24038040, 25061110, 28919358, 31162603 and 2 more]; CYP1A2 [PMID 12401345, 15096637, 15155557, 15620721, 17097115, 19135037 and 13 more]; CYP2C19 [PMID 31102647, 31162603]; CYP2C9 [PMID 15096637, 15620721, 25061110, 31162603]; CYP2D6 [PMID 15096637, 15620721, 23612299, 25061110, 26763401, 31102647 and 1 more]; CYP2E1 [PMID 10573527, 15096637, 15620721, 19028543, 25061110, 31162603]; CYP3A4 [PMID 15096637, 15620721, 25061110, 25451576, 27485346, 31102647 and 1 more].
SOD1 has its state changed by CYP3A5 [PMID 26302866, 31162603]; CYP4A11 [PMID 15096637, 15620721, 25061110, 31162603]; CYSLTR1 [PMID 8014876, 9934474, 10391245, 10462554, 10509933, 11093801 and 5 more]; CYSLTR2 [PMID 11093801]; DCXR [PMID 15096637, 15620721, 28595002, 31162603]; DEK [PMID 12626432, 15620721, 28558019, 31162603]; DISC1 [PMID 23612299, 26754951]; EDN1 [PMID 19429182]; EGF [PMID 1502195, 11527950, 16583143, 17888947, 19325915, 26694608]; EPO [PMID 22013135, 31162603]; ESR1 [PMID 12626432, 16440303, 31520823, 31689473]; F2 [PMID 2125206, 22244921]; F2RL1 [PMID 16793902, 17571167]; F2RL3 [PMID 16702038]; FAM66C [PMID 12626432, 34418280]; FGF21 [PMID 12626432, 15902306]; G3BP1 [PMID 12626432, 35945655]; GCLC [PMID 11673643, 12504668, 16440303, 16599007, 17724089, 18556457 and 3 more]; GCLM [PMID 12975258, 17724089, 31162603, 32715377]; GDNF [PMID 12213621, 23612299]; GPBAR1 [PMID 23022524]; GPX1 [PMID 8824885, 15096637, 15620721, 31162603]; GSK3B [PMID 25246272, 31162603]; GSS [PMID 18487201, 31162603]; GSTA1 [PMID 16890185, 31162603].
SOD1 has its state changed by GSTM1 [PMID 21925487, 25420021, 31162603]; GSTO1 [PMID 16930657, 32406909]; HCAR3 [PMID 19237584]; HMOX1 [PMID 15602829, 18799798, 23612299, 31162603]; HNF1B [PMID 12626432, 32623698]; HRH1 [PMID 2419744, 11238657, 19443731, 32061592]; HRH4 [PMID 11181941, 17507084]; HSPA1B [PMID 16513158, 16583143, 17888947, 19325915, 26694608]; HTN3 [PMID 15096637, 15620721, 18975018, 31162603]; IAPP [PMID 15096637, 15620721, 23793354, 31162603]; IFNA1 [PMID 16005709, 16583143, 17888947, 19325915, 26694608]; IFNA13 [PMID 16005709, 16583143, 17888947, 19325915, 26694608]; IFNG [PMID 15096637, 15620721, 16583143, 17888947, 19306086, 19325915 and 5 more]; IGF1 [PMID 12626432, 15096637, 15620721, 22843358, 29330302, 31162603]; IL13 [PMID 15096637, 15620721, 24518246, 31162603]; IL1A [PMID 1502195, 9278552, 16583143, 17888947, 19325915, 26694608]; IL1B [PMID 1502195, 10802230, 15096637, 15620721, 16583143, 17888947 and 4 more]; IL6 [PMID 16513158, 16583143, 17888947, 19325915, 20471814, 21333594 and 1 more]; INS [PMID 3511099, 7956951, 8725009, 8895337, 9589670, 11162573 and 25 more]; ITPR1 [PMID 17241155]; KCND2 [PMID 12626432, 34418280]; KCNN4 [PMID 14985237]; KDR; KEAP1 [PMID 21972102, 31162603]; KLF4 [PMID 21833590, 31162603].
SOD1 has its state changed by KNG1 [PMID 10535458, 15363968, 18054572]; LEP [PMID 10965932, 16583143, 17888947, 19325915, 26694608]; LPL [PMID 12626432, 20628023]; MCOLN1 [PMID 16583143, 17888947, 19325915, 20864526, 26694608]; MIR182 [PMID 16583143, 17888947, 19325915, 22045813, 26694608]; MIR183 [PMID 16583143, 17888947, 19325915, 22045813, 26694608]; MIR23B [PMID 12626432, 34418280]; MIR96 [PMID 16583143, 17888947, 19325915, 22045813, 26694608]; MPO [PMID 31162603, 31288001]; MT1A [PMID 16440303, 22995156]; MT2A [PMID 16440303, 20303360, 21328412]; MTHFR [PMID 10889018, 11675877, 12127151, 12237469, 12514262, 15096637 and 5 more]; MYC [PMID 12226097, 31162603]; NAT2 [PMID 12626432]; NBDY [PMID 16583143, 17888947, 19325915, 23720494, 26694608]; NFE2L2 [PMID 11287661, 19608619, 20124447, 22546375, 24211276, 27633142 and 3 more]; NGB [PMID 16583143, 17888947, 19154338, 19325915, 26694608]; NNMT [PMID 31162603, 31909875]; NQO1 [PMID 9343371, 15044633, 15096637, 15620721, 19608619, 21034357 and 1 more]; NR0B2 [PMID 12626432, 22062806]; NR1I2 [PMID 12626432, 24204015, 26616219]; NUPR1 [PMID 12626432, 16822955]; OGA; OR1D2 [PMID 21454470]; OTUB1 [PMID 31162603, 35234341].
SOD1 has its state changed by P2RX3 [PMID 12694404]; P2RX7; P2RY1 [PMID 12694404]; P2RY2; P2RY4 [PMID 12694404]; PAFAH1B1 [PMID 15001556]; PARK7 [PMID 18331584, 31162603]; PDGFB [PMID 19576918]; PDGFRB [PMID 29857117, 31162603]; PKD1 [PMID 15001556]; PKD2 [PMID 15001556]; PKM [PMID 12626432, 22574221]; PLA2G1B [PMID 15528384]; PNP [PMID 12928150, 19248796, 32406909]; PON1 [PMID 20079818, 31162603]; PON2 [PMID 12626432, 16141008, 16185677]; PON3 [PMID 20079818, 31162603]; POR [PMID 15096637, 15620721, 20561902, 21215309, 25061110, 27558805 and 2 more]; PPARA [PMID 12626432, 20404010]; PPARG [PMID 12626432, 32623698]; PPCDC [PMID 16583143, 17888947, 19325915, 23720494, 26694608]; PRDX1 [PMID 15096637, 15620721, 31162603]; PRKCD [PMID 15096637, 15620721, 25523949, 31162603]; PRKCE [PMID 16793902]; PRKD1 [PMID 15471852].
SOD1 has its state changed by PRNP [PMID 15096637, 15620721, 17112476, 31162603]; PSEN1 [PMID 16583143, 17888947, 19325915, 21239495, 26694608]; PTGDR2 [PMID 16256979]; PTGIR; PTH [PMID 16094769]; PTMA [PMID 19442654, 31162603]; RBP4 [PMID 12626432, 31228551]; RETN [PMID 12626432, 14671216]; RFK [PMID 21308351, 31162603]; RNASEL [PMID 12626432, 24651439]; RYR1 [PMID 16372898, 18719443, 19191329]; SCO1 [PMID 10889018, 11675877, 12127151, 12237469, 12514262, 15096637 and 5 more]; SCO2 [PMID 10889018, 11675877, 12127151, 12237469, 12514262, 15096637 and 6 more]; SCT [PMID 1220513]; SELENBP1 [PMID 10889018, 11675877, 12127151, 12237469, 12514262, 15096637 and 5 more]; SGK2 [PMID 12626432, 24204015]; SIRT6 [PMID 15096637, 15620721, 31162603, 36356655]; SLC11A2 [PMID 12388109, 16440303, 16583143, 17888947, 19306086, 19325915 and 3 more]; SLC18A2 [PMID 18533268, 23612299, 29908239]; SLC22A3 [PMID 9830022, 10966924, 20858707, 23612299]; SLC29A4 [PMID 20858707, 23612299]; SLC2A1 [PMID 12626432, 21265952, 23615963]; SLC30A1 [PMID 16583143, 17888947, 18615482, 19325915, 26694608]; SLC30A2 [PMID 16583143, 17065149, 17126599, 17349999, 17888947, 19325915 and 3 more]; SLC30A3 [PMID 16583143, 17349999, 17888947, 19325915, 26694608].
SOD1 has its state changed by SLC30A5 [PMID 16583143, 17234632, 17888947, 19325915, 26694608]; SLC30A8 [PMID 16583143, 16984975, 17888947, 19325915, 26694608]; SLC31A1 [PMID 10889018, 11675877, 12127151, 12237469, 12514262, 15096637 and 6 more]; SLC31A2 [PMID 10889018, 11675877, 12127151, 12237469, 12514262, 15096637 and 5 more]; SLC39A1 [PMID 11301334, 12888280, 14525987, 15322118, 16583143, 17126599 and 4 more]; SLC39A14 [PMID 16440303, 28904291]; SLC39A2 [PMID 18385089, 31162603]; SLC39A4 [PMID 12801924, 14709598, 15322118, 16583143, 17126599, 17202136 and 3 more]; SLC39A6 [PMID 12839489, 16583143, 17126599, 17888947, 18272141, 19325915 and 1 more]; SLC39A8 [PMID 16440303, 16583143, 17888947, 18390834, 18556457, 19325915 and 4 more]; SLC45A4 [PMID 15096637, 15620721, 29058724, 31162603]; SLC47A1 [PMID 16440303, 27871888]; SLC47A2 [PMID 16440303, 27871888]; SLC5A1 [PMID 12626432, 23927891]; SLC6A3 [PMID 11719704, 16005927, 17250655, 18614672, 19032594, 20875051 and 6 more]; SLC7A11 [PMID 31162603, 35234341]; SLCO1B1 [PMID 16479312, 31162603, 32406909]; SMIM1 [PMID 10889018, 11675877, 12127151, 12237469, 12514262, 15096637 and 5 more]; SNCA [PMID 15096637, 15620721, 17131421, 19032594, 22319455, 23612299 and 3 more]; SOD2 [PMID 10464329, 11297530, 12538496, 15096637, 15130278, 15620721 and 8 more]; SORD [PMID 12626432, 32367058]; SP1 [PMID 16440303, 18556457]; SPHK1; STIM1 [PMID 18439569]; TGFA [PMID 9263032, 11527950].
SOD1 has its state changed by TGFB1 [PMID 11260395, 14732287, 15703175, 31162603, 34769192]; TH [PMID 10661506, 19815691, 21310168, 23612299]; TNF [PMID 7532385, 7534305, 7956951, 9374527, 9535218, 10802230 and 23 more]; TP53 [PMID 12967322, 31162603]; TRAP1 [PMID 22319455, 23612299]; TRPA1 [PMID 17314320, 17684094, 19507004]; TRPC1 [PMID 24953315]; TRPC6 [PMID 11535132, 14551041, 21562303]; TRPM2 [PMID 22036725]; TRPM7 [PMID 16440303, 16583143, 17888947, 19325915, 19515901, 26694608 and 2 more]; TRPV1 [PMID 11606325, 16597917, 17332266, 17508023, 19602228]; TRPV2; TRPV4 [PMID 18355916]; TRPV5 [PMID 16440303, 16583143, 17888947, 19325915, 23747339, 23968883 and 1 more]; TRPV6 [PMID 16440303, 16583143, 17292493, 17888947, 19325915, 19996302 and 4 more]; TYR [PMID 20685355, 31162603]; VDR [PMID 23612299, 27450565]; VEGFA [PMID 14551041, 15096637, 15620721, 30524369, 31162603]; YWHAZ [PMID 12626432, 35945655].
SOD1 is affected by (+)-schisandrin B [PMID 25946486]; (-)-epigallocatechin 3-gallate [PMID 35218280]; (R)-adrenaline [PMID 11163531, 19464573]; (R,R,R)-alpha-tocopherol [PMID 19083475, 22732938, 26365763]; 1,10-phenanthroline [PMID 15629867, 20674559]; 1-benzylpiperazine [PMID 28874085]; 1-chloro-2,4-dinitrobenzene [PMID 20566472]; 17beta-estradiol [PMID 11756571, 12093828, 16009131]; 2,2',4,4',5,5'-hexachlorobiphenyl [PMID 25433332]; 2,2,2-tetramine [PMID 11369509, 14513838, 21140194, 22362149]; 2,3,7,8-tetrachlorodibenzodioxine [PMID 11589571, 12487371, 28836330, 32387183, 33387578]; 2-(2-amino-3-methoxyphenyl)chromen-4-one [PMID 19016906]; 3,3',4,4',5-pentachlorobiphenyl [PMID 25433332]; 3,3',5-triiodo-L-thyronine [PMID 16738222]; 3,4-dihydroxybenzaldehyde [PMID 29665407, 29732668]; 4-hydroxyphenyl retinamide [PMID 25246272]; 4-vinylcyclohexene dioxide [PMID 26117601, 37182589]; 5-fluorouridine; 7,9-dihydro-1H-purine-2,6,8(3H)-trione [PMID 10949969]; 8'-apo-beta,psi-caroten-8'-al [PMID 17034753]; 8-Br-cAMP [PMID 16709600, 22079614]; 9,10-phenanthroquinone [PMID 15629867]; ATP [PMID 16178011, 22129738]; Arsenic [PMID 11134558, 33127376, 34083740, 36757007, 37325564]; Arsenic Trioxide [PMID 16867262, 18588940, 20458559, 24905690, 26976014, 27041665 and 4 more].
SOD1 is affected by Bandrowski's base [PMID 20566472]; Benzoyl peroxide [PMID 9142553]; Brusatol [PMID 29274434]; Bucillamine [PMID 19800902]; CD437 [PMID 12958071]; Ca ++; Copper [PMID 2539851, 8548864, 10949969, 11095926, 11694003, 12514262 and 14 more]; D-gluconic acid [PMID 27017951]; D-penicillamine [PMID 19323979]; DDE [PMID 19545618, 28651089, 31022254]; Dithiothreitol [PMID 22867017, 26694608]; Eicosapentaenoic Acid [PMID 11172467]; FR900359 [PMID 37730182]; GW 501516 [PMID 22886847]; Galbanic acid [PMID 31576639]; Gastrodin [PMID 26634892]; Glucose [PMID 12626432, 17309078, 21818840, 28400208, 31655124, 32942007]; Glyphosate [PMID 20045496, 24073338]; Hydrogen [PMID 26271894]; L-ascorbic acid [PMID 16443354, 22207723, 28285367, 31576639, 31610155, 32913121]; LY294002 [PMID 35810264]; Miltirone [PMID 35810264]; Monobutylphthalate [PMID 35861251]; N,N,N',N'-tetrakis(2-pyridylmethyl)ethylenediamine [PMID 12888634, 31162603]; N-acetyl-L-cysteine [PMID 16101137, 17309078, 19409983, 20674559, 28013216, 32023790 and 3 more].
SOD1 is affected by N-acetylsphingosine [PMID 33959992]; N-benzyloxycarbonyl-L-leucyl-L-leucyl-L-leucinal [PMID 17309078, 27773815, 30503815, 32301004]; N-methyl-4-phenylpyridinium [PMID 28442376, 35810264]; Nicotine [PMID 16627626]; Polystyrenes [PMID 37084995]; Pyridostigmine bromide [PMID 31175926]; Resveratrol [PMID 20083859, 20610621, 20806083, 22902249, 23090186, 24314921 and 3 more]; Rosiglitazone [PMID 18155663, 24374061, 29910772, 34699766, 35337807]; Rosmarinic Acid [PMID 31610155]; S-allylcysteine [PMID 32141582]; Salinomycin [PMID 35914560]; Silver [PMID 19508889, 21550634, 22546375, 22576574]; Tin [PMID 34083740]; Tiopronin [PMID 19800902]; Trolox [PMID 11163531]; U0126 [PMID 17309078]; Vitamin E [PMID 11163531, 22207723]; Zinc deficiency [PMID 17888947, 26694608, 31162603, 33774064]; aclacinomycin A [PMID 10656287]; acrylamide [PMID 22459607, 28159594, 32763439, 33872730, 36599426]; aflatoxin B1 [PMID 19770486, 27017951]; all-trans-retinoic acid [PMID 16443354, 17169568, 17218384, 33167477]; alpha-hexylcinnamaldehyde [PMID 20566472]; aminoguanidine [PMID 19266598, 33930484]; amiodarone [PMID 34434487].
SOD1 is affected by anthra[1,9-cd]pyrazol-6(2H)-one [PMID 33959992]; antimonite [PMID 32076005]; arsenite(3-) [PMID 31272005, 32076005, 32406909]; artenimol [PMID 20361947]; atenolol [PMID 11163531]; atrazine [PMID 22378314, 23070809]; azide [PMID 15620721]; barium(0) [PMID 34083740]; bathocuproine disulfonic acid [PMID 15477007]; benazepril [PMID 20445533]; benzo[a]pyrene [PMID 19709761, 19770486, 19945177, 21550634, 21712065, 22300585 and 10 more]; benzo[a]pyrene diol epoxide I [PMID 20416286]; beta-carotene [PMID 17034753]; bezafibrate [PMID 11172467]; bis(2-ethylhexyl) phthalate [PMID 27996362, 30720231]; bisphenol A [PMID 25181051, 26746108, 27117342, 27299659, 27569056, 27750016 and 22 more]; bisphenol F [PMID 31601247, 32244372]; bleomycin A2 [PMID 8317554]; bosentan [PMID 29761207]; butyric acid [PMID 10656287]; cadmium atom [PMID 16440303, 16624402, 17089718, 17120531, 20455018, 23256528 and 10 more]; cadmium dichloride [PMID 12204541, 12634122, 15964310, 16440303, 21040778, 22898625 and 3 more]; caffeine [PMID 35688186]; calcitriol [PMID 35914560]; camptothecin [PMID 30720231].
SOD1 is affected by carbon dioxide [PMID 19243126]; carbon monoxide [PMID 18629312]; carmustine [PMID 19856331]; carnosic acid [PMID 25446857, 28159594]; carnosine [PMID 32745495]; carteolol [PMID 37120125]; chelator [PMID 30911355, 31162603]; chlorite [PMID 27478981]; chlorobenzene [PMID 19800902]; chloropicrin [PMID 26352163]; chromium atom [PMID 19289165]; chromium(6+) [PMID 17098216, 20186739, 22552367, 28077780, 29069462]; chrysazin [PMID 21126053]; cinnamyl alcohol [PMID 20566472]; cisplatin [PMID 16082193, 24999622, 25450742, 27722009, 30871063]; clofibrate [PMID 19528198]; clozapine [PMID 34122009]; cobalt dichloride [PMID 19320972, 26105276]; cocaine [PMID 12629581]; colforsin daropate hydrochloride [PMID 32092105]; copper(II) chloride [PMID 24691167, 32745495]; copper(II) oxide [PMID 32285662]; copper(II) sulfate [PMID 14513838, 17683925]; cordycepin [PMID 28987792, 32714076]; curcumin [PMID 25996037, 31521693, 36924976].
SOD1 is affected by cyclosporin A [PMID 25562108]; cylindrospermopsin [PMID 32244372]; cypermethrin [PMID 15365239, 37871686]; deltamethrin [PMID 23892563]; desferrioxamine B [PMID 35690295]; dibenzo[a,l]pyrene [PMID 31255691]; dichromium trioxide [PMID 12634122]; diclofenac [PMID 29027214]; dicrotophos [PMID 28302478]; diethyldithiocarbamic acid [PMID 8279580, 9630350, 10692109, 11861319, 16681429]; dimethylarsinous acid [PMID 20886546]; dioleoyl phosphatidic acid [PMID 29649360]; dioleoyl phosphatidylcholine [PMID 29649360]; dioxygen [PMID 25831079, 28400208]; disodium selenite [PMID 16424399, 18175754, 21215776, 24535002, 31585128]; disulfiram [PMID 20566472]; docosahexaenoic acid [PMID 19528198]; dopamine; doxorubicin [PMID 8317554, 16579640, 21463615, 22016648, 29385562, 29803840 and 1 more]; ebselen [PMID 16702190]; enzyme inhibitor [PMID 23301498]; esculetin [PMID 30171828]; ethanol; eugenol [PMID 16101137, 20566472]; ferric ammonium citrate [PMID 24862973].
SOD1 is affected by formic acid [PMID 15620721, 19243126]; fructose [PMID 12626432]; fulvestrant [PMID 12154049, 31601247]; genistein [PMID 18686095, 24967385, 34363818]; geraniol [PMID 30141137]; glutathione [PMID 16101137, 22867017, 31162603]; glycerol [PMID 36372912]; guanidine [PMID 23612299]; hexachlorobenzene [PMID 26365763]; hexadecanoic acid [PMID 18155663]; hydrocarbon [PMID 34653646]; hydrogen peroxide [PMID 9372618, 10446154, 12868070, 14729362, 15003993, 15096637 and 16 more]; hydroquinone [PMID 15816534, 32141582]; hypochlorous acid [PMID 36924976]; imidazopyrazole [PMID 30388846]; indometacin [PMID 18299717, 29027214]; irinotecan [PMID 34699766]; iron(2+) sulfate (anhydrous) [PMID 27424009]; isoeugenol [PMID 20566472]; isoprenaline; ivermectin [PMID 32959892]; kaempferide; kaempferol [PMID 25111660]; lactacystin [PMID 17309078]; lead diacetate [PMID 12634122, 15569323, 20680508, 24530660, 30623991, 31610155].
SOD1 is affected by lead(0) [PMID 31610155, 34560124, 37325564]; linsidomine [PMID 23174672]; lipopolysaccharide [PMID 15919760, 22040935, 28070326, 31059760, 36549457]; luteolin [PMID 18503759, 34699766]; manumycin A [PMID 19409983]; medroxyprogesterone acetate [PMID 11756571, 12093828, 16709600]; mercaptoethanol [PMID 15096637]; metacetamol [PMID 24038040]; methamphetamine [PMID 15189342, 24430743, 25523949]; methotrexate [PMID 29027214]; methylarsonic acid [PMID 24091636]; methylarsonous acid [PMID 18588940, 20886546, 22108045, 25177542]; methylglyoxal [PMID 30447388, 33930484]; methylmercury chloride [PMID 29258870, 29581082, 36813253]; microcystin RR [PMID 19111056]; micronutrient [PMID 34083740]; mitomycin C [PMID 18647660]; mono(2-ethylhexyl) phthalate [PMID 35861251]; monobenzyl phthalate [PMID 35861251]; monoethyl phthalate [PMID 35861251]; nickel dichloride [PMID 26962057]; nickel sulfate [PMID 20566472, 35499276]; nitric oxide [PMID 19845829]; nitrites [PMID 19243126]; nitrogen dioxide [PMID 18629312].
SOD1 is affected by nitroprusside [PMID 20674559]; nitroxoline [PMID 31638783]; ochratoxin A [PMID 23391613]; okadaic acid [PMID 19397276, 35577138]; oleic acid [PMID 26634892, 27996362]; oltipraz [PMID 33959992]; oxidopamine [PMID 25446857]; ozone [PMID 24862973, 25218903, 27842206]; paracetamol [PMID 20100502, 22683606, 23728527, 24038040, 25704631, 25818464 and 5 more]; paraquat [PMID 8317554, 10446154, 10644010, 11590119, 12595580, 12732627 and 21 more]; perfluorobutanesulfonic acid [PMID 35337807]; perfluorobutyric acid [PMID 35337807]; perfluorodecanoic acid [PMID 35337807]; perfluorododecanoic acid [PMID 35337807]; perfluoroheptanoic acid [PMID 35337807]; perfluorohexanesulfonic acid [PMID 35337807]; perfluorohexanoic acid [PMID 35337807]; perfluorooctane-1-sulfonic acid [PMID 19162173, 31926186, 35337807]; perfluorooctanesulfonamide [PMID 35337807]; perfluoropentanoic acid [PMID 35337807]; perfluoroundecanoic acid [PMID 35337807]; peroxynitrous acid [PMID 11451436]; phenethyl caffeate [PMID 22692362]; phorbol 13-acetate 12-myristate [PMID 17309078, 20045496, 20831825, 24073338]; picoxystrobin [PMID 33512557].
SOD1 is affected by pioglitazone [PMID 11172467]; piperazine [PMID 28874085]; porphyrins [PMID 26468117]; potassium bromate [PMID 22012894]; potassium cyanide [PMID 15096637]; potassium dichromate [PMID 11678601, 17822687, 18332044, 21681464, 29665407]; potassium hydroxide [PMID 21469165]; propane-1,2-diol [PMID 36372912]; pterostilbene [PMID 25111660, 33930484]; pyrrolidine dithiocarbamate [PMID 15477007]; pyruvic acid [PMID 15812313]; quercetin [PMID 11543823, 12756520, 15782287, 16082193, 18686095, 22902249 and 6 more]; raloxifene hydrochloride [PMID 12154049]; reactive oxygen species [PMID 16424399]; rotenone [PMID 17079513, 22447502, 23639798, 24374061, 28532211, 30099449 and 7 more]; ruxolitinib [PMID 30012499]; saponin [PMID 29274434]; selenic acid [PMID 21215776, 31585128]; selenocystine [PMID 35863474]; selenomethionine [PMID 21215776, 31585128]; silicon dioxide [PMID 1316905, 32600046]; silver(1+) nitrate [PMID 19508889]; sodium arsenite [PMID 12377979, 12634122, 14691202, 14971641, 15804455, 16322246 and 21 more]; sodium dodecyl sulfate [PMID 21469165]; sodium sulfide (anhydrous) [PMID 15096637].
SOD1 is affected by sulfluramid [PMID 35337807]; sulfonyldimethane [PMID 32562081]; sulforaphane [PMID 25111660]; tert-butyl hydroperoxide [PMID 14729362, 15003993, 15336504, 15849717, 18804290, 31627909 and 1 more]; tetrathiomolybdate(2-) [PMID 18480265, 19323979]; thiostrepton [PMID 22321511]; titanium dioxide [PMID 19695317]; tolcapone [PMID 28526448]; triclosan [PMID 31714634]; troglitazone [PMID 11172467, 19631733, 20860658]; tungsten [PMID 34083740]; undecenoic acid [PMID 21469165]; urethane [PMID 28818685]; valproic acid [PMID 25979313]; valsartan [PMID 20445533]; volatile organic compound [PMID 29217486]; zinc oxide [PMID 32600046]; zinc pyrithione [PMID 21424779]; zinc sulfate [PMID 27017951].
SOD1 is in a complex with AHR; COMMD1; G3BP1.